Pathway: selenocysteinyl-tRNA(Sec) biosynthesis
Organism: Streptococcus pyogenes serotype M6 (strain ATCC BAA-946 / MGAS10394)

Class: Aminoacyl-tRNA biosynthesis

Sub-pathway: L-seryl-tRNA(Sec) from L-serine and tRNA(Sec)
Step 1 of 1: Serine--tRNA ligase, gene serS (M6_Spy1477), UniProt Q5XAF1, EC 6.1.1.11
  tRNA(Ser) + L-serine + ATP = L-seryl-tRNA(Ser) + AMP + diphosphate + H(+) [RHEA:12292]
  tRNA(Sec) + L-serine + ATP = L-seryl-tRNA(Sec) + AMP + diphosphate + H(+) [RHEA:42580]
  Location: Cytoplasm
  Function: Catalyzes the attachment of serine to tRNA(Ser). Is also able to aminoacylate tRNA(Sec) with serine, to form the misacylated tRNA L-seryl-tRNA(Sec), which will be further converted into selenocysteinyl-tRNA(Sec).
  Evidence for the pathway: by sequence model
